Pathway figure: PAR1 and PAR2 signaling involves MAPK and PI3K signaling pathways in the induction of innate immune responses
Paper: PAR1- and PAR2-induced innate immune markers are negatively regulated by PI3K/Akt signaling pathway in oral keratinocytes. Maryam G Rohani, et al. BMC Immunol. 2010;11:53-53. PMC2988058, F6
Possible Homo sapiens genes, matched automatically to the figure's text: PARP1, EPRS1, PIK3CA, PIK3CB, PIK3CD, PIK3CG, PIK3R3, PIK3R4, PIK3R5, PIK3R6, PIK3R1, PIK3R2, IK, AKT1, AKT2, AKT3, CRK, MAPK14, MAPK1, AIMP2, GRAP2, AHSA1, POLDIP2, MAPK11, MAPK12, MAPK13, CXCL3, EMP1

Caption: PAR1 and PAR2 signaling involves MAPK and PI3K signaling pathways in the induction of innate immune responses. Protease-activated receptors are G-protein-coupled receptors. Once activated, they signal via ERK1/2 and p38 MAPK to induce innate immune responses. This action is limited by activation of PI3K-Akt signaling pathway. This inhibitory effect is predominantly via blocking of p38 activation.
